Automatic matches of the figure's words to Homo sapiens gene names (unchecked): MTOR, MMP9, MMP2

Caption: Ginsenoside CK inhibits the expression of AKT/mTOR/p70S6K1 proteins and blocks the PI3K/AKT/mTOR signaling pathway in cancer cells, reducing the expression of MMP2 and MMP9 proteases. This results in the inhibition of cancer cell proliferation and invasion
Paper: Anticancer Mechanisms of Ginsenoside Compound K: A Review. Yu-Po Lee, et al. Diseases. 2025 May;13(5). PMC12110123, F4
Pathway figure: Ginsenoside CK inhibits the expression of AKT/mTOR/p70S6K1 proteins and blocks the PI3K/AKT/mTOR signaling pathway in cancer cells, reducing the expression of MMP2 and MMP9 proteases
